MNXR205759: reaction in the MetaNetX namespace

Reaction: Formyl-L-Methionyl-Peptide + H2O = Methionyl-Peptide + H(+) + formate
Mass and charge balanced.

The same reaction in each source database:
- VMH HMR_9551: Water + Formyl-L-Methionyl-Peptide => h + Formate + Methionyl-Peptide
